2,4-dihydroxy-N-(4-hydroxyphenyl)benzamide
Mus musculus, Comparative Toxicogenomics Database, MeSH C585912

2,4-dihydroxy-N-(4-hydroxyphenyl)benzamide results in decreased expression of mRNA:
- Nos2, Ptgs2, Tnf (PMID 24144632)

2,4-dihydroxy-N-(4-hydroxyphenyl)benzamide results in decreased phosphorylation of protein:
- Stat5a, Stat5b (PMID 24144632)

Interactions in context:
- 2,4-dihydroxy-N-(4-hydroxyphenyl)benzamide inhibits the reaction [endotoxin, Escherichia coli results in increased expression of NOS2 mRNA] (PMID 24144632)
- 2,4-dihydroxy-N-(4-hydroxyphenyl)benzamide inhibits the reaction [endotoxin, Escherichia coli results in increased expression of PTGS2 mRNA] (PMID 24144632)
- 2,4-dihydroxy-N-(4-hydroxyphenyl)benzamide inhibits the reaction [endotoxin, Escherichia coli results in increased expression of TNF mRNA] (PMID 24144632)

Effects on cell and tissue processes:
- 2,4-dihydroxy-N-(4-hydroxyphenyl)benzamide affects negative regulation of tumor necrosis factor production, in Macrophages, Cell Line, Tumor (PMID 24144632)
- 2,4-dihydroxy-N-(4-hydroxyphenyl)benzamide affects negative regulation of tumor necrosis factor production, in Peritoneum, Macrophages, Cells, Cultured (PMID 24144632)
- 2,4-dihydroxy-N-(4-hydroxyphenyl)benzamide results in decreased nitric oxide production involved in inflammatory response, in Macrophages, Cell Line, Tumor (PMID 24144632)
- 2,4-dihydroxy-N-(4-hydroxyphenyl)benzamide results in decreased nitric oxide production involved in inflammatory response, in Peritoneum, Macrophages, Cells, Cultured (PMID 24144632)
- 2,4-dihydroxy-N-(4-hydroxyphenyl)benzamide results in decreased prostaglandin production involved in inflammatory response, in Macrophages, Cell Line, Tumor (PMID 24144632)
- 2,4-dihydroxy-N-(4-hydroxyphenyl)benzamide results in decreased prostaglandin production involved in inflammatory response, in Peritoneum, Macrophages, Cells, Cultured (PMID 24144632)
